Corynantheal <=> Quinidinone
KEGG reaction R08497

[Equation]
Corynantheal <=> Quinidinone

[Compounds]
* Quinidinone (C16728, C20H22N2O2)
* Corynantheal (C16735, C19H22N2O)

[Substrate-product pairs]
* Quinidinone / Corynantheal (RC02293)

[Comment]
* unclear reaction
* incomplete reaction
